Pathway figure: Wnt signaling pathway inhibitors
Paper: Inhibitors of the Wnt pathway in osteoporosis: A review of mechanisms of action and potential as therapeutic targets. Jiayi Song, et al. Biomol Biomed. 2025 Mar 1;25(3). PMC12010972, F3
Possible Homo sapiens genes, matched automatically to the figure's text: WIF1, SOST, DKK1, LRP5, LRP6, CTNNB1, GSK3B, APC, RUNX2

Caption: Wnt signaling pathway inhibitors. Inhibitors of the Wnt signaling pathway mainly include sclerostin, DKK1, WIF1, and SFRPs. These proteins are composed of varying amounts of amino acids and primarily inhibit the conduction of the Wnt signaling pathway by binding to the ligand cell membrane Frizzled (FZD) receptor and low-density LRP5/6 of the Wnt signaling pathway. DKK1: Dickkopf-1; LRP5/6: Lipoprotein receptor-related protein 5/6; WIF1: WNT inhibitory factor 1
